# conserved hypothetical protein (PA4998)

Organism: Pseudomonas aeruginosa PAO1
Location: Cytoplasmic
General function: lipopolysaccharide biosynthetic process
Specific function: phosphotransferase activity, alcohol group as acceptor, transferase activity, transferring phosphorus-containing groups, ATP binding